Milrinone
Cavia porcellus, Comparative Toxicogenomics Database, MeSH D020105

Effects on cell and tissue processes:
- Milrinone affects regulation of the force of heart contraction by chemical signal, in Cardiovascular System (PMID 24189130)
